The prostanoid biosynthesis response pathway
Prostanoids in health and disease. Emer M. Smyth, et al. J Lipid Res. 2009 Apr;50(Suppl):S423-S428. PMC2674745, F1
